# OhrR - Bacillales

Organism: Bacillales
Source: RegPrecise 3
Regulator type: Transcription factor
Regulation mode: repressor
Genomes: Oceanobacillus iheyensis HTE831 (2 genes); Bacillus subtilis subsp. subtilis str. 168 (1 genes); Bacillus cereus ATCC 14579 (2 genes); Geobacillus kaustophilus HTA426 (1 genes); Bacillus licheniformis DSM 13 (1 genes); Bacillus pumilus SAFR-032 (1 genes); Paenibacillus sp. JDR-2 (3 genes); Bacillus amyloliquefaciens FZB42 (1 genes)
Most common sites: TAAATTGTGTACAATTTA, TAAATTGTACACAATTTA, TTAATTGTGTACAATTTA, TTAATTGTATAAAATATA, TAAATTGTGCACAACTTA, TTAATTGTGTGCAATTTA

Regulated gene orthologs, most conserved first:
- ohrA (Organic hydroperoxide resistance protein): 7 of 8 genomes (OB3459, BSU13140, BC4475, GK1863, BLi01414, BPUM_1211, RBAM_012950)
- ohrR (Transcriptional regulator of organic hydroperoxide resistance, MarR family): 3 of 8 genomes (OB3458, BC4474, Pjdr2_1135)
- trxB (Thioredoxin reductase): 1 of 8 genomes (Pjdr2_1133)
- tpx (Thiol peroxidase): 1 of 8 genomes (Pjdr2_1134)

Biological process: Peroxide stress response
Effector: tert-Butyl hydroperoxide; Diamide; Cumene hydroperoxide; Hydrogen peroxide
Regulator family: MarR
